Pathway figure: FA synthesis pathway of B
Paper: Impact of Fatty-Acid Labeling of Bacillus subtilis Membranes on the Cellular Lipidome and Proteome. Jonathan D. Nickels, et al. Front Microbiol. 2020;11:914. PMC7243436, F3
Text mining of the figure suggests these Homo sapiens genes: GPR3, ADCY2, ADCY3, ADCY5, ADCY6, ADCY8, ADCY9, ADCY10, ADCY4, ADCY1, ADCY7, PRTN3, PIKFYVE, GNAS

Caption: FA synthesis pathway of B. subtilis illustrating the observed changes in protein expression in response to both cerulenin addition and rescue of cellular growth with exogenous FA supplementation using n16:0 and a15:0 FAs. Cerulenin irreversibly binds to FabF, blocking FA synthesis. The observed 6.6-fold increase in FabF is consistent with previous reports (). These results also indicate that many other proteins in the pathway are overexpressed in response to these conditions, including the regulation protein, FapR. For locus tag, UniProt Description, log2 change in expression, and p-values for each differentially expressed protein (see ).
